Organism: Escherichia coli O157:H7 (strain EC4115 / EHEC)

Member: Cysteine desulfurase IscS, gene iscS (ECH74115_3762), UniProt B5Z104, EC 2.8.1.7
  (sulfur carrier)-H + L-cysteine = (sulfur carrier)-SH + L-alanine [RHEA:43892]
  Cofactors: pyridoxal 5'-phosphate
  Location: Cytoplasm
  Evidence for the pathway: by sequence model
Member: Cysteine desulfuration protein SufE, gene sufE (ECH74115_2393), UniProt B5Z4B2
  Location: Cytoplasm
  Function: Participates in cysteine desulfuration mediated by SufS. Cysteine desulfuration mobilizes sulfur from L-cysteine to yield L-alanine and constitutes an essential step in sulfur metabolism for biosynthesis of a variety of sulfur-containing biomolecules. Functions as a sulfur acceptor for SufS, by mediating the direct transfer of the sulfur atom from the S-sulfanylcysteine of SufS, an intermediate product of cysteine desulfuration process.
  Evidence for the pathway: by sequence model
Member: Cysteine desulfurase, gene sufS (ECH74115_2394), UniProt B5Z4B3, EC 2.8.1.7, 4.4.1.16
  (sulfur carrier)-H + L-cysteine = (sulfur carrier)-SH + L-alanine [RHEA:43892]
  L-selenocysteine + AH2 = hydrogenselenide + L-alanine + A + H(+) [RHEA:11632]
  Cofactors: pyridoxal 5'-phosphate
  Location: Cytoplasm
  Evidence for the pathway: by sequence model

Pathway: iron-sulfur cluster biosynthesis (cofactor biosynthesis) in Escherichia coli O157:H7 (strain EC4115 / EHEC).
